EC 1.14.14.131: bursehernin 5'-monooxygenase (BRENDA)
Synonyms: bursehernin 5'-hydroxylase, CYP71CU1, EC 1.14.13.213
MetaCyc pathways: yatein biosynthesis I

Lau, W.; Sattely, E. Six enzymes from mayapple that complete the biosynthetic pathway to the etoposide aglycone (2015), Science, 349, 1224-1228.
Organisms: Sinopodophyllum hexandrum
Protein: CYP71CU1 (A0A0N9HTU1) (or Sinopodophyllum hexandrum, gene Phex524 or CYP71CU1)
Natural substrates and products: (-)-5'-demethoxyyatein + [reduced NADPH-hemoprotein reductase] + O2 -> (-)-5'-demethylyatein + [oxidized NADPH-hemoprotein reductase] + H2O
Function: metabolism (the enzyme is involved in the biosynthesis of (-)-4'-demethylepipodophyllotoxin (the etoposide aglycone), a naturally occurring lignan that is the immediate precursor of etoposide and, unlike podophyllotoxin, a potent topoisomerase inhibitor. Biosynthetic pathway of (-)-podophyllotoxin, overview)
Cloning: gene Phex524 or CYP71CU1, expression analysis by qRT-PCR analysis, transcriptome mining to identify biosynthetic genes in the podophyllotoxin pathway, Agrobacterium-mediated functional transient expression in Nicotiana benthamiana
Application: synthesis (recombinant coexpression of the genes involved in the podophyllotoxin pathway permits to reconstitute the pathway to (-)-4'-demethylepipodophyllotoxin (the etoposide aglycone), a naturally occurring lignan that is the immediate precursor of etoposide and, unlike podophyllotoxin, a potent topoisomerase inhibitor, for production of the etoposide aglycone in tobacco and circumvent the need for cultivation of mayapple and semisynthetic epimerization and demethylation of podophyllotoxin)